Candidate Homo sapiens genes, from OCR of the figure and alias matching: AKT2, IL10, TNF, AKT3, AKT1, NOS3, STAT3, MAPK10, MAPK9, NFKB1, MAPK8

Caption: Inflammation, oxidation, and NO secretion have been demonstrated to play a critical role in cardiac hypertrophy and myocardial injury. IL-10 can activate STAT3 to inhibit the NF-kB signalling pathway, thereby attenuating cardiac hypertrophy. TNF-alpha is associated with the AKT and JNK pathways in enhancing NF-kB activation to augment cardiac hypertrophy. TNF-alpha can also upregulate ROI expression to enhance myocyte hypertrophy. Another study reported that eNOS upregulation can attenuate myocardial injury. In our study, we first found that DRLE can attenuate TNF-alpha secretion, which might reduce AKT, JNK, and NF-kB signalling pathways, thereby inhibiting cardiac hypertrophy. ROI expression might also be inhibited by DRLE through TNF-alpha stimulation. We assumed that the direct inhibition of ROI is a potential mechanism for inhibiting cardiac hypertrophy, because the antioxidative effect of DRLE has also been reported. Second, we cannot confirm whether DRLE enhances IL-10 expression, because serum IL-10 level was undetected in our experiment. Third, the NO serum level increased in our study, but we could not determine the origin of the NO, and we postulated that eNOS is a possible candidate. Finally, we found that DRLE can dilate the porcine coronary artery directly in vitro.
Paper: Delonix regia Leaf Extract (DRLE): A Potential Therapeutic Agent for Cardioprotection. Lung-Shuo Wang, et al. PLoS One. 2016;11(12):e0167768. PMC5147973, Fig 6
Pathway figure: Delonix regia Leaf Extract (DRLE): A Potential Therapeutic Agent for Cardioprotection
